Phosphoribosylformylglycinamidine synthase (PFAS, UniProt O15067)

Organism: Homo sapiens
EC: 6.3.5.3

Reactions catalysed:
Adenosine triphosphate + 5'-Phosphoribosyl-N-formylglycinamide + L-Glutamine + Water => Adenosine diphosphate + Phosphoric acid + Phosphoribosylformylglycineamidine + L-Glutamic acid